Caption: Chemical structures of chemotherapeutic drugs and natural products that inactivate the PI3K/AKT pathway. Source: PubChem
Paper: Dysregulated PI3K/AKT signaling in oral squamous cell carcinoma: The tumor microenvironment and epigenetic modifiers as key drivers. VINOTHKUMAR VEERASAMY, et al. Oncol Res. 2025;33(8). PMC12308251, F4
Pathway figure: Chemical structures of chemotherapeutic drugs and natural products that inactivate the PI3K/AKT pathway. Source: PubChem
